TRBC1 (Homo sapiens): relations recorded in NCI Pathway Interaction Database
Pathway Commons derived these pairs by rule from the database's reactions. Any PMIDs belong to those reactions, and may not test the pair.

TRBC1 catalyses a step that follows the step catalysed by AGT [PMID 1883394, 8125934, 9846481, 10677043, 11287959, 11355880 and 11 more]; PTP4A3 [PMID 1883394, 8125934, 9846481, 10677043, 11287959, 11355880 and 11 more].